Transaldolase B (talB, PA2796)

Organism: Pseudomonas aeruginosa PAO1
Location: Cytoplasm (Probable)
General function: Involved in catalytic activity
Specific function: Transaldolase is important for the balance of metabolites in the pentose-phosphate pathway

Metabolites
beta-D-Fructose 6-phosphate; D-Erythrose 4-phosphate; D-Glyceraldehyde 3-phosphate; D-Sedoheptulose 7-phosphate; Fructose 6-phosphate

Gene Ontology
Component: cell part; cytoplasm; intracellular part
Function: catalytic activity; transaldolase activity; transferase activity; transferase activity, transferring aldehyde or ketonic groups
Process: alcohol metabolic process; carbohydrate metabolic process; glucose catabolic process; glucose metabolic process; hexose metabolic process; metabolic process; monosaccharide metabolic process; pentose-phosphate shunt; primary metabolic process; small molecule metabolic process